rab18a (ZFIN:ZDB-GENE-030131-3980)
GO-CAM causal activity model. Organism: Danio rerio.

Annotated activities:
- rab18a acts causally upstream of or within chordate embryonic development [PMID 21473985]
- rab18a acts causally upstream of or within eye development [PMID 21473985]